Curated chemical-gene interactions, Comparative Toxicogenomics Database
Organism: Mus musculus

The compound results in increased expression of protein:
- Gja1 (PMID 16091010)

The compound results in increased expression of mRNA:
- Ucp1 (PMID 10600643)

Interactions in context:
- astaxanthine promotes the reaction [the compound results in increased expression of GJA1 protein] (PMID 16091010)
- beta Carotene promotes the reaction [the compound results in increased expression of GJA1 protein] (PMID 16091010)
- BMS453 inhibits the reaction [the compound results in increased expression of GJA1 protein] (PMID 16091010)
- Ro 41-5253 inhibits the reaction [the compound results in increased expression of GJA1 protein] (PMID 16091010)
- RARG gene mutant form results in decreased susceptibility to the compound (PMID 10748128)

Effects on cell and tissue processes:
- the compound results in decreased positive regulation of cell population proliferation, in Keratinocytes, Cell Line, Transformed (PMID 10748128)
- the compound results in decreased positive regulation of cell population proliferation, in Melanocytes, Cell Line, Tumor (PMID 2884032)
- RARG gene mutant form inhibits the reaction [the compound results in decreased positive regulation of cell population proliferation], in Keratinocytes, Cell Line, Transformed (PMID 10748128)
- the compound results in increased positive regulation of epithelial cell differentiation, in Embryo, Mammalian, Testis, Epithelial Cells, Cell Line, Tumor (PMID 2884032)
- the compound results in increased positive regulation of retinoic acid receptor signaling pathway, in Embryo, Mammalian, Fibroblasts, Cell Line (PMID 26820057)

Compound: 4-(2-(5,6,7,8-tetrahydro-5,5,8,8-tetramethyl-2-naphthalenyl)-1-propenyl)benzoic acid (MeSH C038864)
